Organism: Homo sapiens

Complexes listed under this subunit:
IGF1 x2, IGFBP1 x2, [this subunit] x2 [PDB; PDB:2dsq]
IGF1, [this subunit] x2 [PDB; PDB:2dsr, PDB:1wqj, PDB:2dsp]

Subunit: IGFBP4